Relations of Homo sapiens PRX in Comparative Toxicogenomics Database, through Pathway Commons

PRX is affected by 17beta-estradiol [PMID 31614463]; Aflatoxin B2 alpha [PMID 30157460]; N(alpha)-methyl-L-tryptophan [PMID 31054353]; S-(1,2-dichlorovinyl)-L-cysteine [PMID 35811015]; Selenium [PMID 19244175]; aristolochic acid A [PMID 33212167]; benzo[a]pyrene [PMID 27901495, 30157460]; benzo[e]pyrene [PMID 30157460]; copper(II) sulfate [PMID 19549813]; dieldrin [PMID 31068361]; hydrogen peroxide [PMID 20044591]; iron dichloride [PMID 35984750]; lipopolysaccharide [PMID 35811015]; methapyrilene [PMID 30157460]; paracetamol [PMID 29067470, 33387578]; permethrin [PMID 37047231]; sunitinib [PMID 31533062]; triclosan [PMID 30510588]; urethane [PMID 28818685]; valproic acid [PMID 29154799].